Pathway figure: IL-2 Action
Paper: The Role of Novel Immunomodulators in the Treatment of Autoimmune Hepatitis. Jing Li, et al. J Clin Transl Hepatol. 2025 Jun 28;13(6). PMC12134904, F5
Text mining of the figure suggests these Homo sapiens genes: PTEN, JAK1, JAK3, MTOR, FOXP3

Caption: The binding of IL-2 to IL-2R facilitates the association of IL-2Rβ and IL-2Rγ with their respective kinases, JAK1 and JAK3, leading to activation through transphosphorylation. The assembly of the IL-2 tetramer (IL-2-IL-2Rαβγ) and trimer (IL-2-IL-2Rβγ) activates the JAK/STAT5, RAS/MAPK, and PI3K/AKT signaling pathways. This activation ultimately results in the upregulation of FoxP3, thereby enhancing the suppressive function of Tregs and mitigating immunopathological damage. (Created with image.medpeer.cn). IL-2, interleukin-2
